MNXR102738: Phosphatidylinositol 4,5-bisphosphate phospholipase C (C18:1, C18:2)

Reaction: 1D-myo-inositol 1,4,5-trisphosphate (MNXM1103971) + Diacylglycerol (homo sapiens, C18:1, C18:2) (MNXM145897) = Phosphatidylinositol 4,5-bisphosphate (homo sapiens, C18:1, C18:2) (MNXM146605) + H2O (WATER)
Not balanced or not checked.

The same reaction in each source database:
- BiGG PI45PLC_18_1_18_2 (Phosphatidylinositol 4,5-bisphosphate phospholipase C (C18:1, C18:2)): H+ + 1D myo Inositol 1 4 5 trisphosphate C6H9O15P3 + Diacylglycerol (homo sapiens, C18:1, C18:2) = H2O H2O + Phosphatidylinositol 4,5-bisphosphate (homo sapiens, C18:1, C18:2)
